transcription factor TFIIIB component B''
KEGG ortholog K15198
Symbol: BDP1, TFC5

Diseases:
  Deafness, autosomal recessive (H00605)

Functional classification:
  KEGG Orthology (KO) > Brite Hierarchies > Protein families: genetic information processing > Transcription machinery
  Transcription machinery > Eukaryotic type > RNA polymerase III system > Basal transcription factors > TFIIIB

Genes in model organisms:
  Homo sapiens (human): BDP1
  Mus musculus (house mouse): Bdp1
  Drosophila melanogaster (fruit fly): Bdp1
  Saccharomyces cerevisiae (budding yeast): BDP1
  Arabidopsis thaliana (thale cress): AT4G39160
  Danio rerio (zebrafish): bdp1, zgc:162472
  Schizosaccharomyces pombe (fission yeast): bdp1
  Oryza sativa japonica (Japanese rice): 9267825

References:
  Schramm L et al. Different human TFIIIB activities direct RNA polymerase III transcription from TATA-containing and TATA-less promoters. Genes Dev 14:2650-63 (2000) doi:10.1101/gad.836400
